Rbm10 (MGI:MGI:2384310)
Organism: Mus musculus
Type: Gene Ontology causal activity model

Annotated activities:
- Rbm10 acts causally upstream of or within negative regulation of transcription by RNA polymerase II [PMID 19508861]
- Rbm10 acts causally upstream of or within regulation of smooth muscle cell apoptotic process [PMID 19508861]
- Rbm10 acts causally upstream of or within 3'-UTR-mediated mRNA stabilization [PMID 19508861]
- Rbm10 acts causally upstream of or within negative regulation of mRNA splicing, via spliceosome [PMID 23636947]
- Rbm10 acts causally upstream of or within negative regulation of cell population proliferation [PMID 19508861]
- Rbm10 acts causally upstream of or within positive regulation of smooth muscle cell apoptotic process [PMID 19508861]